Pathway figure: Antitumor mechanisms of melatonin across different types of cancer
Paper: Melatonin at the Crossroads of Oxidative Stress, Immunity, and Cancer Therapy. Elena Lavado-Fernández, et al. Antioxidants (Basel). 2026 Jan;15(1). PMC12837994, F2
Automatic matches of the figure's words to Homo sapiens gene names (unchecked): CD8A, CD8B, ITK, SLC22A3, CD274, SLC2A1, TRA, TRB, TRD, TRG, HIF1A, SETD2, ARNT, PDCD1LG2, PDCD1, RPL17, MAPK1, MAPK3, MAPK11, MAPK12, MAPK13, MAPK14, MAPK8, MAPK9, MAPK10

Caption: Schematic representation of the antitumor mechanisms of melatonin across different types of cancer. In head and neck squamous cell carcinoma (HNSCC), melatonin enhances the infiltration of cytotoxic CD8+ T lymphocytes and suppresses epithelial-to-mesenchymal transition (EMT). In ovarian cancer, melatonin attenuates the Warburg effect by restoring metabolic flux toward acetyl-CoA and enhancing tricarboxylic acid (TCA) cycle activity, thereby improving cellular bioenergetic efficiency. In the pancreatic cancer cell line PANC-1, melatonin increases markers of cell death. In hepatocellular carcinoma, melatonin downregulates PD-L1 expression in tumor cells, preventing T cell inhibition mediated by the PD-1/PD-L1 pathway. In breast cancer, its anti-angiogenic effects restrict nutrient and oxygen supply to the tumor microenvironment, thereby strengthening its overall antineoplastic potential. Created in BioRender. Garcia-Macia, M. (14/11/2024) https://BioRender.com/v72fvv9 (accessed on 27 December 2025)
